Organism: Homo sapiens
Source: Almen2009, functional category of intercellular communication
Parent category: transporter

Members (14):
AQP1, AQP10, AQP11, AQP12A, AQP12B, AQP2, AQP3, AQP4, AQP5, AQP6, AQP7, AQP8, AQP9, MIP

Category: aquaporin